Fluorescein
Bos taurus, Comparative Toxicogenomics Database, MeSH D019793

Fluorescein binds to protein:
- ALB (PMID 537126)
